TYMP: pathway-derived functional interactions
Reactome functional interaction network. Organism: Homo sapiens.

- TYMP is acted on by [expression control] STAT1, STAT2.